Acetaminophen
Canis lupus familiaris, Comparative Toxicogenomics Database, MeSH D000082

Acetaminophen results in decreased activity of protein alternative form:
- PTGS1 (PMID 12242329)

Interactions in context:
- UGT1A6 protein results in increased glucuronidation of Acetaminophen (PMID 11903872)

Effects on cell and tissue processes:
- Acetaminophen results in increased cell death, in Liver, Hepatocytes (PMID 25660481)
